Topotecan (part 3 of 10)
Rattus norvegicus, Comparative Toxicogenomics Database, MeSH D019772

- [Oxaliplatin co-treated with Topotecan] results in decreased expression of CHEK2 mRNA (PMID 25729387)
- [Oxaliplatin co-treated with Topotecan] results in decreased expression of CHMP1B2 mRNA (PMID 25729387)
- [Oxaliplatin co-treated with Topotecan] results in decreased expression of CHP1 mRNA (PMID 25729387)
- [Oxaliplatin co-treated with Topotecan] results in decreased expression of CHTF18 mRNA (PMID 25729387)
- [Oxaliplatin co-treated with Topotecan] results in decreased expression of CIAO2A mRNA (PMID 25729387)
- [Oxaliplatin co-treated with Topotecan] results in decreased expression of CIBAR1 mRNA (PMID 25729387)
- [Oxaliplatin co-treated with Topotecan] results in decreased expression of CIT mRNA (PMID 25729387)
- [Oxaliplatin co-treated with Topotecan] affects the expression of CITED4 mRNA (PMID 25729387)
- [Oxaliplatin co-treated with Topotecan] results in decreased expression of CKAP2 mRNA (PMID 25729387)
- [Oxaliplatin co-treated with Topotecan] results in increased expression of CKAP4 mRNA (PMID 25729387)
- [Oxaliplatin co-treated with Topotecan] results in decreased expression of CKAP5 mRNA (PMID 25729387)
- [Oxaliplatin co-treated with Topotecan] results in increased expression of CKB mRNA (PMID 25729387)
- [Oxaliplatin co-treated with Topotecan] results in decreased expression of CKS1B mRNA (PMID 25729387)
- [Oxaliplatin co-treated with Topotecan] results in decreased expression of CKS2 mRNA (PMID 25729387)
- [Oxaliplatin co-treated with Topotecan] results in decreased expression of CLASP1 mRNA (PMID 25729387)
- [Oxaliplatin co-treated with Topotecan] results in decreased expression of CLASP2 mRNA (PMID 25729387)
- [Oxaliplatin co-treated with Topotecan] results in decreased expression of CLCN2 mRNA (PMID 25729387)
- [Oxaliplatin co-treated with Topotecan] results in increased expression of CLDN5 mRNA (PMID 25729387)
- [Oxaliplatin co-treated with Topotecan] results in increased expression of CLEC10A mRNA (PMID 25729387)
- [Oxaliplatin co-treated with Topotecan] results in increased expression of CLEC11A mRNA (PMID 25729387)
- [Oxaliplatin co-treated with Topotecan] results in increased expression of CLEC14A mRNA (PMID 25729387)
- [Oxaliplatin co-treated with Topotecan] results in decreased expression of CLEC16A mRNA (PMID 25729387)
- [Oxaliplatin co-treated with Topotecan] results in increased expression of CLEC1B mRNA (PMID 25729387)
- [Oxaliplatin co-treated with Topotecan] results in increased expression of CLEC4A3 mRNA (PMID 25729387)
- [Oxaliplatin co-treated with Topotecan] results in increased expression of CLIC2 mRNA (PMID 25729387)
- [Oxaliplatin co-treated with Topotecan] results in increased expression of CLMP mRNA (PMID 25729387)
- [Oxaliplatin co-treated with Topotecan] results in decreased expression of CLN8 mRNA (PMID 25729387)
- [Oxaliplatin co-treated with Topotecan] results in decreased expression of CLSPN mRNA (PMID 25729387)
- [Oxaliplatin co-treated with Topotecan] results in increased expression of CLSTN1 mRNA (PMID 25729387)
- [Oxaliplatin co-treated with Topotecan] results in increased expression of CLU mRNA (PMID 25729387)
- [Oxaliplatin co-treated with Topotecan] results in decreased expression of CMAH mRNA (PMID 25729387)
- [Oxaliplatin co-treated with Topotecan] results in decreased expression of CMC1 mRNA (PMID 25729387)
- [Oxaliplatin co-treated with Topotecan] results in decreased expression of CMC2 mRNA (PMID 25729387)
- [Oxaliplatin co-treated with Topotecan] results in decreased expression of CMIP mRNA (PMID 25729387)
- [Oxaliplatin co-treated with Topotecan] results in decreased expression of CMSS1 mRNA (PMID 25729387)
- [Oxaliplatin co-treated with Topotecan] results in increased expression of CMTM3 mRNA (PMID 25729387)
- [Oxaliplatin co-treated with Topotecan] results in increased expression of CNDP1 mRNA (PMID 25729387)
- [Oxaliplatin co-treated with Topotecan] results in decreased expression of CNKSR3 mRNA (PMID 25729387)
- [Oxaliplatin co-treated with Topotecan] results in decreased expression of CNN3 mRNA (PMID 25729387)
- [Oxaliplatin co-treated with Topotecan] results in decreased expression of CNOT1 mRNA (PMID 25729387)
- [Oxaliplatin co-treated with Topotecan] results in decreased expression of CNOT2 mRNA (PMID 25729387)
- [Oxaliplatin co-treated with Topotecan] results in decreased expression of CNOT4 mRNA (PMID 25729387)
- [Oxaliplatin co-treated with Topotecan] results in decreased expression of CNOT6L mRNA (PMID 25729387)
- [Oxaliplatin co-treated with Topotecan] results in decreased expression of CNPY1 mRNA (PMID 25729387)
- [Oxaliplatin co-treated with Topotecan] results in increased expression of CNRIP1 mRNA (PMID 25729387)
- [Oxaliplatin co-treated with Topotecan] results in decreased expression of CNTROB mRNA (PMID 25729387)
- [Oxaliplatin co-treated with Topotecan] results in decreased expression of COG5 mRNA (PMID 25729387)
- [Oxaliplatin co-treated with Topotecan] results in increased expression of COL11A1 mRNA (PMID 25729387)
- [Oxaliplatin co-treated with Topotecan] results in increased expression of COL12A1 mRNA (PMID 25729387)
- [Oxaliplatin co-treated with Topotecan] results in increased expression of COL14A1 mRNA (PMID 25729387)
- [Oxaliplatin co-treated with Topotecan] results in increased expression of COL1A1 mRNA (PMID 25729387)
- [Oxaliplatin co-treated with Topotecan] results in increased expression of COL1A2 mRNA (PMID 25729387)
- [Oxaliplatin co-treated with Topotecan] results in increased expression of COL2A1 mRNA (PMID 25729387)
- [Oxaliplatin co-treated with Topotecan] results in increased expression of COL3A1 mRNA (PMID 25729387)
- [Oxaliplatin co-treated with Topotecan] results in increased expression of COL4A1 mRNA (PMID 25729387)
- [Oxaliplatin co-treated with Topotecan] results in increased expression of COL4A2 mRNA (PMID 25729387)
- [Oxaliplatin co-treated with Topotecan] results in increased expression of COL5A1 mRNA (PMID 25729387)
- [Oxaliplatin co-treated with Topotecan] results in increased expression of COL5A2 mRNA (PMID 25729387)
- [Oxaliplatin co-treated with Topotecan] results in increased expression of COL6A1 mRNA (PMID 25729387)
- [Oxaliplatin co-treated with Topotecan] results in increased expression of COL6A2 mRNA (PMID 25729387)
- [Oxaliplatin co-treated with Topotecan] results in increased expression of COL8A1 mRNA (PMID 25729387)
- [Oxaliplatin co-treated with Topotecan] results in increased expression of COLEC12 mRNA (PMID 25729387)
- [Oxaliplatin co-treated with Topotecan] results in decreased expression of COMMD1 mRNA (PMID 25729387)
- [Oxaliplatin co-treated with Topotecan] results in decreased expression of COMMD10 mRNA (PMID 25729387)
- [Oxaliplatin co-treated with Topotecan] results in decreased expression of COPG2 mRNA (PMID 25729387)
- [Oxaliplatin co-treated with Topotecan] results in increased expression of COPZ2 mRNA (PMID 25729387)
- [Oxaliplatin co-treated with Topotecan] results in decreased expression of COQ3 mRNA (PMID 25729387)
- [Oxaliplatin co-treated with Topotecan] results in decreased expression of COQ7 mRNA (PMID 25729387)
- [Oxaliplatin co-treated with Topotecan] results in decreased expression of COX11 mRNA (PMID 25729387)
- [Oxaliplatin co-treated with Topotecan] results in increased expression of CPE mRNA (PMID 25729387)
- [Oxaliplatin co-treated with Topotecan] results in increased expression of CPED1 mRNA (PMID 25729387)
- [Oxaliplatin co-treated with Topotecan] results in decreased expression of CPNE8 mRNA (PMID 25729387)
- [Oxaliplatin co-treated with Topotecan] results in decreased expression of CPOX mRNA (PMID 25729387)
- [Oxaliplatin co-treated with Topotecan] results in decreased expression of CPPED1 mRNA (PMID 25729387)
- [Oxaliplatin co-treated with Topotecan] results in decreased expression of CPSF6 mRNA (PMID 25729387)
- [Oxaliplatin co-treated with Topotecan] results in decreased expression of CPT1A mRNA (PMID 25729387)
- [Oxaliplatin co-treated with Topotecan] results in decreased expression of CREBBP mRNA (PMID 25729387)
- [Oxaliplatin co-treated with Topotecan] results in increased expression of CREM mRNA (PMID 25729387)
- [Oxaliplatin co-treated with Topotecan] results in increased expression of CRIM1 mRNA (PMID 25729387)
- [Oxaliplatin co-treated with Topotecan] results in increased expression of CRISPLD2 mRNA (PMID 25729387)
- [Oxaliplatin co-treated with Topotecan] results in increased expression of CRTAP mRNA (PMID 25729387)
- [Oxaliplatin co-treated with Topotecan] results in increased expression of CRYBA4 mRNA (PMID 25729387)
- [Oxaliplatin co-treated with Topotecan] results in decreased expression of CRYL1 mRNA (PMID 25729387)
- [Oxaliplatin co-treated with Topotecan] results in increased expression of CRYM mRNA (PMID 25729387)
- [Oxaliplatin co-treated with Topotecan] results in increased expression of CSF1 mRNA (PMID 25729387)
- [Oxaliplatin co-treated with Topotecan] results in increased expression of CSF3R mRNA (PMID 25729387)
- [Oxaliplatin co-treated with Topotecan] results in decreased expression of CSGALNACT1 mRNA (PMID 25729387)
- [Oxaliplatin co-treated with Topotecan] results in decreased expression of CSNK1G3 mRNA (PMID 25729387)
- [Oxaliplatin co-treated with Topotecan] results in decreased expression of CSPP1 mRNA (PMID 25729387)
- [Oxaliplatin co-treated with Topotecan] results in increased expression of CSRNP1 mRNA (PMID 25729387)
- [Oxaliplatin co-treated with Topotecan] results in decreased expression of CSTPP1 mRNA (PMID 25729387)
- [Oxaliplatin co-treated with Topotecan] results in decreased expression of CTBP1 mRNA (PMID 25729387)
- [Oxaliplatin co-treated with Topotecan] results in decreased expression of CTCF mRNA (PMID 25729387)
- [Oxaliplatin co-treated with Topotecan] results in decreased expression of CTDSPL mRNA (PMID 25729387)
- [Oxaliplatin co-treated with Topotecan] results in increased expression of CTHRC1 mRNA (PMID 25729387)
- [Oxaliplatin co-treated with Topotecan] results in increased expression of CTLA2A mRNA (PMID 25729387)
- [Oxaliplatin co-treated with Topotecan] results in increased expression of CTNNA1 mRNA (PMID 25729387)
- [Oxaliplatin co-treated with Topotecan] results in decreased expression of CTNNAL1 mRNA (PMID 25729387)
- [Oxaliplatin co-treated with Topotecan] results in decreased expression of CTNNBL1 mRNA (PMID 25729387)
- [Oxaliplatin co-treated with Topotecan] results in decreased expression of CTPS2 mRNA (PMID 25729387)
- [Oxaliplatin co-treated with Topotecan] results in increased expression of CTSC mRNA (PMID 25729387)
- [Oxaliplatin co-treated with Topotecan] results in decreased expression of CTSE mRNA (PMID 25729387)
- [Oxaliplatin co-treated with Topotecan] results in increased expression of CTSF mRNA (PMID 25729387)
- [Oxaliplatin co-treated with Topotecan] results in increased expression of CTSK mRNA (PMID 25729387)
- [Oxaliplatin co-treated with Topotecan] results in increased expression of CTSL mRNA (PMID 25729387)
- [Oxaliplatin co-treated with Topotecan] results in increased expression of CTSS mRNA (PMID 25729387)
- [Oxaliplatin co-treated with Topotecan] results in increased expression of CTTNBP2NL mRNA (PMID 25729387)
- [Oxaliplatin co-treated with Topotecan] results in decreased expression of CUEDC2 mRNA (PMID 25729387)
- [Oxaliplatin co-treated with Topotecan] results in decreased expression of CUL1 mRNA (PMID 25729387)
- [Oxaliplatin co-treated with Topotecan] results in decreased expression of CUL3 mRNA (PMID 25729387)
- [Oxaliplatin co-treated with Topotecan] results in decreased expression of CUL4A mRNA (PMID 25729387)
- [Oxaliplatin co-treated with Topotecan] results in decreased expression of CUX1 mRNA (PMID 25729387)
- [Oxaliplatin co-treated with Topotecan] results in increased expression of CXCL1 mRNA (PMID 25729387)
- [Oxaliplatin co-treated with Topotecan] results in increased expression of CXCL10 mRNA (PMID 25729387)
- [Oxaliplatin co-treated with Topotecan] results in increased expression of CXCL11 mRNA (PMID 25729387)
- [Oxaliplatin co-treated with Topotecan] results in increased expression of CXCL12 mRNA (PMID 25729387)
- [Oxaliplatin co-treated with Topotecan] results in increased expression of CXCL16 mRNA (PMID 25729387)
- [Oxaliplatin co-treated with Topotecan] results in increased expression of CXCL2 mRNA (PMID 25729387)
- [Oxaliplatin co-treated with Topotecan] results in increased expression of CXCL6 mRNA (PMID 25729387)
- [Oxaliplatin co-treated with Topotecan] results in increased expression of CXCL9 mRNA (PMID 25729387)
- [Oxaliplatin co-treated with Topotecan] results in increased expression of CXCR2 mRNA (PMID 25729387)
- [Oxaliplatin co-treated with Topotecan] results in increased expression of CXCR3 mRNA (PMID 25729387)
- [Oxaliplatin co-treated with Topotecan] results in decreased expression of CYB5A mRNA (PMID 25729387)
- [Oxaliplatin co-treated with Topotecan] results in decreased expression of CYFIP2 mRNA (PMID 25729387)
- [Oxaliplatin co-treated with Topotecan] results in increased expression of CYP1B1 mRNA (PMID 25729387)
- [Oxaliplatin co-treated with Topotecan] results in increased expression of CYP26B1 mRNA (PMID 25729387)
- [Oxaliplatin co-treated with Topotecan] results in decreased expression of CYRIB mRNA (PMID 25729387)
- [Oxaliplatin co-treated with Topotecan] results in decreased expression of CYTH3 mRNA (PMID 25729387)
- [Oxaliplatin co-treated with Topotecan] results in decreased expression of DAAM1 mRNA (PMID 25729387)
- [Oxaliplatin co-treated with Topotecan] results in increased expression of DAB2 mRNA (PMID 25729387)
- [Oxaliplatin co-treated with Topotecan] results in decreased expression of DAPK1 mRNA (PMID 25729387)
- [Oxaliplatin co-treated with Topotecan] results in decreased expression of DAPK2 mRNA (PMID 25729387)
- [Oxaliplatin co-treated with Topotecan] results in decreased expression of DAZAP1 mRNA (PMID 25729387)
- [Oxaliplatin co-treated with Topotecan] results in decreased expression of DBI mRNA (PMID 25729387)
- [Oxaliplatin co-treated with Topotecan] results in increased expression of DBN1 mRNA (PMID 25729387)
- [Oxaliplatin co-treated with Topotecan] results in decreased expression of DCK mRNA (PMID 25729387)
- [Oxaliplatin co-treated with Topotecan] results in increased expression of DCLK1 mRNA (PMID 25729387)
- [Oxaliplatin co-treated with Topotecan] results in decreased expression of DCLRE1B mRNA (PMID 25729387)
- [Oxaliplatin co-treated with Topotecan] results in increased expression of DCN mRNA (PMID 25729387)
- [Oxaliplatin co-treated with Topotecan] results in decreased expression of DCPS mRNA (PMID 25729387)
- [Oxaliplatin co-treated with Topotecan] results in decreased expression of DCTPP1 mRNA (PMID 25729387)
- [Oxaliplatin co-treated with Topotecan] results in decreased expression of DDB1 mRNA (PMID 25729387)
- [Oxaliplatin co-treated with Topotecan] results in decreased expression of DDHD1 mRNA (PMID 25729387)
- [Oxaliplatin co-treated with Topotecan] results in increased expression of DDIAS mRNA (PMID 25729387)
- [Oxaliplatin co-treated with Topotecan] results in increased expression of DDIT3 mRNA (PMID 25729387)
- [Oxaliplatin co-treated with Topotecan] results in increased expression of DDIT4 mRNA (PMID 25729387)
- [Oxaliplatin co-treated with Topotecan] results in increased expression of DDR2 mRNA (PMID 25729387)
- [Oxaliplatin co-treated with Topotecan] results in decreased expression of DDX1 mRNA (PMID 25729387)
- [Oxaliplatin co-treated with Topotecan] results in decreased expression of DDX10 mRNA (PMID 25729387)
- [Oxaliplatin co-treated with Topotecan] results in decreased expression of DDX19A mRNA (PMID 25729387)
- [Oxaliplatin co-treated with Topotecan] results in decreased expression of DDX39A mRNA (PMID 25729387)
- [Oxaliplatin co-treated with Topotecan] results in increased expression of DDX6 mRNA (PMID 25729387)
- [Oxaliplatin co-treated with Topotecan] affects the expression of DDX60 mRNA (PMID 25729387)
- [Oxaliplatin co-treated with Topotecan] results in decreased expression of DECR1 mRNA (PMID 25729387)
- [Oxaliplatin co-treated with Topotecan] results in increased expression of DEFB24 mRNA (PMID 25729387)
- [Oxaliplatin co-treated with Topotecan] results in decreased expression of DEK mRNA (PMID 25729387)
- [Oxaliplatin co-treated with Topotecan] results in increased expression of DENND2B mRNA (PMID 25729387)
- [Oxaliplatin co-treated with Topotecan] results in increased expression of DENND2C mRNA (PMID 25729387)
- [Oxaliplatin co-treated with Topotecan] results in decreased expression of DENND3 mRNA (PMID 25729387)
- [Oxaliplatin co-treated with Topotecan] results in decreased expression of DENND4A mRNA (PMID 25729387)
- [Oxaliplatin co-treated with Topotecan] results in decreased expression of DENND4C mRNA (PMID 25729387)
- [Oxaliplatin co-treated with Topotecan] results in decreased expression of DEPDC1 mRNA (PMID 25729387)
- [Oxaliplatin co-treated with Topotecan] results in decreased expression of DEPDC1B mRNA (PMID 25729387)
- [Oxaliplatin co-treated with Topotecan] results in increased expression of DEPDC7 mRNA (PMID 25729387)
- [Oxaliplatin co-treated with Topotecan] results in increased expression of DGAT2 mRNA (PMID 25729387)
- [Oxaliplatin co-treated with Topotecan] results in increased expression of DGKA mRNA (PMID 25729387)
- [Oxaliplatin co-treated with Topotecan] results in decreased expression of DGKD mRNA (PMID 25729387)
- [Oxaliplatin co-treated with Topotecan] results in decreased expression of DHFR mRNA (PMID 25729387)
- [Oxaliplatin co-treated with Topotecan] results in decreased expression of DHRS11 mRNA (PMID 25729387)
- [Oxaliplatin co-treated with Topotecan] results in decreased expression of DHRS13 mRNA (PMID 25729387)
- [Oxaliplatin co-treated with Topotecan] results in increased expression of DHX36 mRNA (PMID 25729387)
- [Oxaliplatin co-treated with Topotecan] results in increased expression of DHX58 mRNA (PMID 25729387)
- [Oxaliplatin co-treated with Topotecan] results in decreased expression of DIAPH3 mRNA (PMID 25729387)
- [Oxaliplatin co-treated with Topotecan] results in decreased expression of DICER1 mRNA (PMID 25729387)
- [Oxaliplatin co-treated with Topotecan] results in decreased expression of DIMT1 mRNA (PMID 25729387)
- [Oxaliplatin co-treated with Topotecan] results in decreased expression of DKC1 mRNA (PMID 25729387)
- [Oxaliplatin co-treated with Topotecan] results in decreased expression of DLG1 mRNA (PMID 25729387)
- [Oxaliplatin co-treated with Topotecan] results in increased expression of DLG5 mRNA (PMID 25729387)
- [Oxaliplatin co-treated with Topotecan] results in increased expression of DLGAP4 mRNA (PMID 25729387)
- [Oxaliplatin co-treated with Topotecan] results in decreased expression of DLGAP5 mRNA (PMID 25729387)
- [Oxaliplatin co-treated with Topotecan] results in increased expression of DLX5 mRNA (PMID 25729387)
- [Oxaliplatin co-treated with Topotecan] results in decreased expression of DMTN mRNA (PMID 25729387)
- [Topotecan co-treated with Oxaliplatin] results in decreased expression of DMTN mRNA (PMID 25729387)
- [Oxaliplatin co-treated with Topotecan] results in decreased expression of DMXL1 mRNA (PMID 25729387)
- [Oxaliplatin co-treated with Topotecan] results in decreased expression of DMXL2 mRNA (PMID 25729387)
- [Oxaliplatin co-treated with Topotecan] results in increased expression of DNAH1 mRNA (PMID 25729387)
- [Oxaliplatin co-treated with Topotecan] results in decreased expression of DNAJA3 mRNA (PMID 25729387)
- [Oxaliplatin co-treated with Topotecan] results in decreased expression of DNAJA4 mRNA (PMID 25729387)
- [Oxaliplatin co-treated with Topotecan] results in decreased expression of DNAJC1 mRNA (PMID 25729387)
- [Oxaliplatin co-treated with Topotecan] results in decreased expression of DNAJC13 mRNA (PMID 25729387)
- [Oxaliplatin co-treated with Topotecan] results in decreased expression of DNAJC9 mRNA (PMID 25729387)
- [Oxaliplatin co-treated with Topotecan] results in decreased expression of DNMT1 mRNA (PMID 25729387)
- [Oxaliplatin co-treated with Topotecan] results in decreased expression of DNPH1 mRNA (PMID 25729387)
- [Oxaliplatin co-treated with Topotecan] results in decreased expression of DOCK10 mRNA (PMID 25729387)
- [Oxaliplatin co-treated with Topotecan] results in decreased expression of DOCK11 mRNA (PMID 25729387)
- [Oxaliplatin co-treated with Topotecan] results in decreased expression of DOCK5 mRNA (PMID 25729387)
- [Oxaliplatin co-treated with Topotecan] results in decreased expression of DONSON mRNA (PMID 25729387)
- [Oxaliplatin co-treated with Topotecan] results in decreased expression of DPEP2 mRNA (PMID 25729387)
- [Oxaliplatin co-treated with Topotecan] results in decreased expression of DPF3 mRNA (PMID 25729387)
- [Oxaliplatin co-treated with Topotecan] results in decreased expression of DPH5 mRNA (PMID 25729387)
- [Oxaliplatin co-treated with Topotecan] results in decreased expression of DPP4 mRNA (PMID 25729387)
- [Oxaliplatin co-treated with Topotecan] results in decreased expression of DPY19L1 mRNA (PMID 25729387)
- [Oxaliplatin co-treated with Topotecan] results in decreased expression of DPY30 mRNA (PMID 25729387)
- [Oxaliplatin co-treated with Topotecan] results in increased expression of DRAM1 mRNA (PMID 25729387)
- [Oxaliplatin co-treated with Topotecan] results in decreased expression of DROSHA mRNA (PMID 25729387)
- [Oxaliplatin co-treated with Topotecan] results in decreased expression of DSCC1 mRNA (PMID 25729387)
- [Oxaliplatin co-treated with Topotecan] results in decreased expression of DSN1 mRNA (PMID 25729387)
- [Oxaliplatin co-treated with Topotecan] results in increased expression of DST mRNA (PMID 25729387)
- [Oxaliplatin co-treated with Topotecan] results in decreased expression of DSTYK mRNA (PMID 25729387)
- [Oxaliplatin co-treated with Topotecan] results in decreased expression of DTD1 mRNA (PMID 25729387)
- [Oxaliplatin co-treated with Topotecan] results in decreased expression of DTD2 mRNA (PMID 25729387)
- [Oxaliplatin co-treated with Topotecan] results in increased expression of DTNB mRNA (PMID 25729387)
- [Oxaliplatin co-treated with Topotecan] results in decreased expression of DTNBP1 mRNA (PMID 25729387)
- [Oxaliplatin co-treated with Topotecan] results in decreased expression of DTWD2 mRNA (PMID 25729387)
- [Oxaliplatin co-treated with Topotecan] results in increased expression of DTX3L mRNA (PMID 25729387)
- [Oxaliplatin co-treated with Topotecan] results in increased expression of DUSP1 mRNA (PMID 25729387)
- [Oxaliplatin co-treated with Topotecan] results in increased expression of DUSP2 mRNA (PMID 25729387)
- [Oxaliplatin co-treated with Topotecan] results in increased expression of DUSP3 mRNA (PMID 25729387)
- [Oxaliplatin co-treated with Topotecan] results in increased expression of DUSP5 mRNA (PMID 25729387)
- [Oxaliplatin co-treated with Topotecan] results in increased expression of DUSP6 mRNA (PMID 25729387)
- [Oxaliplatin co-treated with Topotecan] results in decreased expression of DUT mRNA (PMID 25729387)
- [Oxaliplatin co-treated with Topotecan] results in decreased expression of DYM mRNA (PMID 25729387)
- [Oxaliplatin co-treated with Topotecan] results in decreased expression of DYRK1A mRNA (PMID 25729387)
- [Oxaliplatin co-treated with Topotecan] results in decreased expression of DYRK3 mRNA (PMID 25729387)
- [Oxaliplatin co-treated with Topotecan] affects the expression of DYSF mRNA (PMID 25729387)
- [Oxaliplatin co-treated with Topotecan] results in decreased expression of E2F8 mRNA (PMID 25729387)
- [Oxaliplatin co-treated with Topotecan] results in decreased expression of EBF1 mRNA (PMID 25729387)
- [Oxaliplatin co-treated with Topotecan] affects the expression of EBF3 mRNA (PMID 25729387)
- [Oxaliplatin co-treated with Topotecan] results in increased expression of EBI3 mRNA (PMID 25729387)
- [Oxaliplatin co-treated with Topotecan] results in decreased expression of EBNA1BP2 mRNA (PMID 25729387)
- [Oxaliplatin co-treated with Topotecan] results in decreased expression of ECI2 mRNA (PMID 25729387)
- [Oxaliplatin co-treated with Topotecan] results in increased expression of ECI3 mRNA (PMID 25729387)
- [Oxaliplatin co-treated with Topotecan] results in decreased expression of ECPAS mRNA (PMID 25729387)
- [Oxaliplatin co-treated with Topotecan] results in decreased expression of ECT2 mRNA (PMID 25729387)
- [Oxaliplatin co-treated with Topotecan] results in decreased expression of EEF1AKMT2 mRNA (PMID 25729387)
- [Oxaliplatin co-treated with Topotecan] results in decreased expression of EEF1E1 mRNA (PMID 25729387)
- [Oxaliplatin co-treated with Topotecan] results in increased expression of EEPD1 mRNA (PMID 25729387)
- [Oxaliplatin co-treated with Topotecan] results in decreased expression of EFCAB7 mRNA (PMID 25729387)
- [Oxaliplatin co-treated with Topotecan] results in increased expression of EFEMP2 mRNA (PMID 25729387)
- [Oxaliplatin co-treated with Topotecan] results in increased expression of EFNA1 mRNA (PMID 25729387)
- [Oxaliplatin co-treated with Topotecan] results in decreased expression of EFR3A mRNA (PMID 25729387)
- [Oxaliplatin co-treated with Topotecan] results in decreased expression of EGFL6 mRNA (PMID 25729387)
- [Oxaliplatin co-treated with Topotecan] results in increased expression of EGFL7 mRNA (PMID 25729387)
- [Oxaliplatin co-treated with Topotecan] results in increased expression of EGFR mRNA (PMID 25729387)
- [Oxaliplatin co-treated with Topotecan] results in increased expression of EGR1 mRNA (PMID 25729387)
- [Oxaliplatin co-treated with Topotecan] results in increased expression of EGR2 mRNA (PMID 25729387)
- [Oxaliplatin co-treated with Topotecan] results in increased expression of EHD2 mRNA (PMID 25729387)
- [Oxaliplatin co-treated with Topotecan] results in decreased expression of EHMT1 mRNA (PMID 25729387)
- [Oxaliplatin co-treated with Topotecan] results in increased expression of EIF1 mRNA (PMID 25729387)
- [Oxaliplatin co-treated with Topotecan] results in decreased expression of EIF2AK1 mRNA (PMID 25729387)
- [Oxaliplatin co-treated with Topotecan] results in increased expression of EIF2AK2 mRNA (PMID 25729387)
- [Oxaliplatin co-treated with Topotecan] results in decreased expression of EIF2AK3 mRNA (PMID 25729387)
- [Oxaliplatin co-treated with Topotecan] results in decreased expression of EIF2S3X mRNA (PMID 25729387)
- [Oxaliplatin co-treated with Topotecan] results in decreased expression of EIF3A mRNA (PMID 25729387)
- [Oxaliplatin co-treated with Topotecan] results in decreased expression of EIF3J mRNA (PMID 25729387)
- [Oxaliplatin co-treated with Topotecan] results in decreased expression of EIF3L mRNA (PMID 25729387)
- [Oxaliplatin co-treated with Topotecan] results in decreased expression of EIF4G3 mRNA (PMID 25729387)
- [Oxaliplatin co-treated with Topotecan] results in decreased expression of ELF1 mRNA (PMID 25729387)
- [Oxaliplatin co-treated with Topotecan] results in decreased expression of ELK3 mRNA (PMID 25729387)
- [Oxaliplatin co-treated with Topotecan] results in decreased expression of ELMO3 mRNA (PMID 25729387)
